S-adenosyl-L-methionine biosynthesis in Natronomonas pharaonis (strain ATCC 35678 / DSM 2160 / CIP 103997 / JCM 8858 / NBRC 14720 / NCIMB 2260 / Gabara) (Halobacterium pharaonis)

Class: Amino-acid biosynthesis

Sub-pathway: S-adenosyl-L-methionine from L-methionine
Step 1 of 1: S-adenosylmethionine synthase, gene mat (NP_3100A), UniProt Q3IQF5, EC 2.5.1.6
  L-methionine + ATP + H2O = S-adenosyl-L-methionine + phosphate + diphosphate [RHEA:21080]
  Cofactors: Mg(2+)
  Evidence for the pathway: by sequence model
